Curated model of A. baumannii AB5075 (BioModels MODEL2406250009): Reactions with no subsystem (part 4 of 6)
Organism: Acinetobacter baumannii AB5075
722 reactions and 348 genes.

- Arsenate + Reduced thioredoxin → Arsenite + H2O + Oxidized thioredoxin in the cytosol. Arsenate reductase (thioredoxin) (EC 1.20.4.4, 1.20.4.-, 1.20.4.1), encoded by ABUW_3669. KEGG R10927; MetaNetX MNXR96114.
- L-Allo-threonine + Nicotinamide adenine dinucleotide phosphate ⇌ L-2-Amino-3-oxobutanoate + H+ + Nicotinamide adenine dinucleotide phosphate - reduced in the cytosol. L-allo-threonine dehydrogenase (EC 1.1.1.381), encoded by ABUW_1038 or ABUW_1853. Rhea 30055, 30056; KEGG R10851; MetaNetX MNXR96121.
- ATP + H+ + H2O → ITP + Ammonium in the cytosol. ATP amine hydrolysis (spontaneous) (EC 3.5.4.18, 3.5.4.17), spontaneous (no gene). Rhea 13037, 13038; KEGG R00088; MetaNetX MNXR96130.
- AMP + ITP ⇌ ADP + IDP in the cytosol. Adentylate kinase (ITP), encoded by ABUW_2873. Rhea 29867, 29868; MetaNetX MNXR95453.
- H2O + 6pgg c → D-Glucose 6-phosphate + D-Glucose in the cytosol. 6-phospho-beta-glucosidase, no gene assigned. MetaNetX MNXR96242.
- Nicotinamide adenine dinucleotide + R R 2 3 Butanediol ⇌ H+ + Nicotinamide adenine dinucleotide - reduced + R Acetoin in the cytosol. R R  butanediol dehydrogenase (EC 1.1.1.4), encoded by ABUW_2126.
- Coenzyme A + Nicotinamide adenine dinucleotide + R Acetoin → Acetaldehyde + Acetyl-CoA + H+ + Nicotinamide adenine dinucleotide - reduced in the cytosol. Acetoin dehydrogenase, encoded by ABUW_0371 or (ABUW_2130 and ABUW_2131). MetaNetX MNXR95420.
- Nicotinamide adenine dinucleotide phosphate + R Acetoin → H+ + Nicotinamide adenine dinucleotide phosphate - reduced + Diacetyl in the cytosol. Acetoin dehydrogenase, encoded by ABUW_2127. KEGG R02856; MetaNetX MNXR95421.
- Acetoacetyl-ACP + 11 H+ + 3 Malonyl-[acyl-carrier protein] + 8 Nicotinamide adenine dinucleotide phosphate - reduced → 3 Acyl carrier protein + 3 CO2 + Decanoyl-ACP (n-C10:0ACP) + 4 H2O + 8 Nicotinamide adenine dinucleotide phosphate in the cytosol. Fatty acid biosynthesis (n-C10:0), encoded by (ABUW_2396 and ABUW_2474) or (ABUW_2474 and ABUW_2396 and ABUW_2930). MetaNetX MNXR96373.
- Acetoacetyl-ACP + 14 H+ + 4 Malonyl-[acyl-carrier protein] + 10 Nicotinamide adenine dinucleotide phosphate - reduced → 4 Acyl carrier protein + 4 CO2 + Dodecanoyl-ACP (n-C12:0ACP) + 5 H2O + 10 Nicotinamide adenine dinucleotide phosphate in the cytosol. Fatty acid biosynthesis (n-C12:0), encoded by (ABUW_3108 and ABUW_3365) or (ABUW_3108 and ABUW_3065 and ABUW_3365). MetaNetX MNXR96378.
- Acetoacetyl-ACP + 17 H+ + 5 Malonyl-[acyl-carrier protein] + 12 Nicotinamide adenine dinucleotide phosphate - reduced → 5 Acyl carrier protein + 5 CO2 + 6 H2O + Myristoyl-ACP (n-C14:0ACP) + 12 Nicotinamide adenine dinucleotide phosphate in the cytosol. Fatty acid biosynthesis (n-C14:0), encoded by (ABUW_3108 and ABUW_3365) or ABUW_1863 or (ABUW_3108 and ABUW_3065 and ABUW_3365). MetaNetX MNXR96380.
- Acetoacetyl-ACP + 16 H+ + 5 Malonyl-[acyl-carrier protein] + 11 Nicotinamide adenine dinucleotide phosphate - reduced → 5 Acyl carrier protein + 5 CO2 + 6 H2O + 11 Nicotinamide adenine dinucleotide phosphate + Cis-tetradec-7-enoyl-[acyl-carrier protein] (n-C14:1) in the cytosol. Fatty acid biosynthesis (n-C14:1), encoded by ABUW_3108 and ABUW_3065 and ABUW_3365. MetaNetX MNXR96381.
- Acetoacetyl-ACP + 20 H+ + 6 Malonyl-[acyl-carrier protein] + 14 Nicotinamide adenine dinucleotide phosphate - reduced → 6 Acyl carrier protein + 6 CO2 + 7 H2O + 14 Nicotinamide adenine dinucleotide phosphate + Palmitoyl-ACP (n-C16:0ACP) in the cytosol. Fatty acid biosynthesis (n-C16:0), encoded by (ABUW_3108 and ABUW_3365) or ABUW_1863 or (ABUW_3108 and ABUW_3065 and ABUW_3365). MetaNetX MNXR96386.
- Acetoacetyl-ACP + 19 H+ + 6 Malonyl-[acyl-carrier protein] + 13 Nicotinamide adenine dinucleotide phosphate - reduced → 6 Acyl carrier protein + 6 CO2 + 7 H2O + Cis-hexadec-9-enoyl-[acyl-carrier protein] (n-C16:1) + 13 Nicotinamide adenine dinucleotide phosphate in the cytosol. Fatty acid biosynthesis (n-C16:1), encoded by ABUW_3108 and ABUW_3065 and ABUW_3365. MetaNetX MNXR96391.
- Acetoacetyl-ACP + 23 H+ + 7 Malonyl-[acyl-carrier protein] + 16 Nicotinamide adenine dinucleotide phosphate - reduced → 7 Acyl carrier protein + 7 CO2 + 8 H2O + 16 Nicotinamide adenine dinucleotide phosphate + Octadecanoyl-ACP (n-C18:0ACP) in the cytosol. C180SN, encoded by ABUW_1863. MetaNetX MNXR96395.
- Acetoacetyl-ACP + 22 H+ + 7 Malonyl-[acyl-carrier protein] + 15 Nicotinamide adenine dinucleotide phosphate - reduced → 7 Acyl carrier protein + 7 CO2 + 8 H2O + 15 Nicotinamide adenine dinucleotide phosphate + Cis-octadec-11-enoyl-[acyl-carrier protein] (n-C18:1) in the cytosol. Fatty acid biosynthesis (n-C18:1), encoded by ABUW_1863 or (ABUW_3108 and ABUW_3065 and ABUW_3365). MetaNetX MNXR96398.
- H2O + Caffeoyl-CoA → Acetyl-CoA + 3,4-dihydroxybenzaldehyde in the cytosol. Enoyl CoA hydratasealdolase, encoded by ABUW_2778. Rhea 36307, 36308; MetaNetX MNXR96441.
- H2O + Nicotinamide adenine dinucleotide + 3,4-dihydroxybenzaldehyde → 2 H+ + Nicotinamide adenine dinucleotide - reduced + 3,4-Dihydroxybenzoate in the cytosol. Vanillin NAD oxidoreductase  34dhbald, encoded by ABUW_2779. Rhea 36311, 36312; MetaNetX MNXR105210.
- H2O + Choline sulfate → Choline + H+ + Sulfate in the cytosol. CHOLINE-SULFATASE-RXN (EC 3.1.6.6), encoded by ABUW_2920. Rhea 20820, 20821; KEGG R01028; MetaNetX MNXR96704.
- Choline + Flavin adenine dinucleotide oxidized → Betaine aldehyde + Flavin adenine dinucleotide reduced in the cytosol. Choline dehydrogenase  FAD dependent (EC 1.1.99.1), encoded by ABUW_1684. MetaNetX MNXR96698.
- ATP + GTP + H2O + Sulfate → Adenosine 5'-phosphosulfate + GDP + Phosphate + Diphosphate in the cytosol. Sulfate adenyltransferase (EC 2.7.7.4), encoded by (ABUW_2895 and ABUW_2896) or ABUW_3350 or ABUW_2896 or ABUW_3598 or (ABUW_2896 and ABUW_3350). MetaNetX MNXR104241.
- Adenosine 5'-phosphosulfate + Reduced thioredoxin → AMP + 2 H+ + Sulfite + Oxidized thioredoxin in the cytosol. Adenosine 5'-phosphosulfate reductase; (EC 1.8.4.10), encoded by ABUW_0722. KEGG R07176; MetaNetX MNXR95901.
- Nicotinamide adenine dinucleotide + Coniferol → H+ + Nicotinamide adenine dinucleotide - reduced + Coniferyl aldehyde in the cytosol. Coniferyl alcohol dehydrogenase, no gene assigned. MetaNetX MNXR96812.
- H2O + P coumaroyl CoA → Acetyl-CoA + 4-Hydroxybenzaldehyde in the cytosol. Enoyl CoA hydratasealdolase, encoded by ABUW_2778. MetaNetX MNXR96826.
- GTP + H2O → Cyclic pyranopterin monophosphate + Diphosphate in the cytosol. Cyclic pyranopterin monophosphate synthase (EC 4.1.99.18), encoded by ABUW_1709 or ABUW_1712. MetaNetX MNXR142714.
- Tetradecenoyl-CoA (n-C14:1CoA) ⇌ Trans-Tetradec-2-enoyl-CoA in the cytosol. 3-cis-2-trans-enoyl-CoA isomerase (EC 5.3.3.8), encoded by ABUW_0488 or ABUW_0681. MetaNetX MNXR96940.
- 4 Cu+ + 4 H+ + O2 → 4 Cu2+ + 2 H2O in the periplasm. Cuprous Oxidase (Cu+1) (EC 1.16.3.-), encoded by ABUW_3228. Rhea 30083, 30084; MetaNetX MNXR96948.
- Cyanate + 3 H+ + Bicarbonate → 2 CO2 + Ammonium in the cytosol. Cyanate aminohydrolase (EC 4.2.1.104), no gene assigned. Rhea 11120, 11121; KEGG R10079; MetaNetX MNXR138188.
- O-Acetyl-L-serine + Thiosulfate → Acetate + S-Sulfo-L-cysteine in the cytosol. CYSS2 (EC 2.5.1.47), encoded by ABUW_3305.
- 0.5 O2 + Plastoquinol → H2O + Plastoquinone in the periplasm. Cytochrome oxidase bd (plastocianine-8  2 protons) (periplasm), no gene assigned. MetaNetX MNXR97033.
- 1,2-Diacyl-sn-glycerol (ditetradec-7-enoyl, n-C14:1) + ATP → ADP + H+ + 1,2-ditetradec-7-enoyl-sn-glycerol 3-phosphate in the cytosol. Diacylglycerol kinase (n-C14:1), encoded by ABUW_0919. MetaNetX MNXR97093.
- 1,2-Diacyl-sn-glycerol (dihexadec-9-enoyl, n-C16:1) + ATP → ADP + H+ + 1,2-dihexadec-9-enoyl-sn-glycerol 3-phosphate in the cytosol. Diacylglycerol kinase (n-C16:1), encoded by ABUW_0919. MetaNetX MNXR97097.
- 1,2-Diacyl-sn-glycerol (dioctadec-11-enoyl, n-C18:1) + ATP → ADP + H+ + 1,2-dioctadec-11-enoyl-sn-glycerol 3-phosphate in the cytosol. Diacylglycerol kinase (n-C18:1), encoded by ABUW_0919. MetaNetX MNXR97100.
- 2 GTP → 2 Diphosphate + Cyclic diguanosine monophosphate in the cytosol. Diguanylate cyclase, encoded by ABUW_3178 or ABUW_2135 or ABUW_1221 or ABUW_0506 or ABUW_0149 or ABUW_0137 or ABUW_0148 or ABUW_0188 or ABUW_1045 or ABUW_1732 or ABUW_2824 or ABUW_3354. MetaNetX MNXR97353.
- H2O + Cyclic diguanosine monophosphate → H+ + 5-Phosphoguanylyl(3->5)guanosine in the cytosol. 3,5-cyclic-nucleotide phosphodiesterase, encoded by ABUW_2426 or ABUW_1221 or ABUW_1732 or ABUW_3354. MetaNetX MNXR96524.
- H2O + 5-Phosphoguanylyl(3->5)guanosine → 2 GMP + H+ in the cytosol. Linear diguanylate phosphodiesterase, no gene assigned. MetaNetX MNXR101036.
- 7,8-Dihydrofolate + Nicotinamide adenine dinucleotide phosphate ⇌ Nicotinamide adenine dinucleotide phosphate - reduced + Folate in the cytosol. Dihydrofolate reductase, encoded by ABUW_3421.
- Dihydroneopterin → Glycolaldehyde + 2 Amino 4 hydroxy 6 hydroxymethyl 7 8 dihydropteridine in the cytosol. Dihydroneopterin aldolase, no gene assigned. MetaNetX MNXR138235.
- 4-Aminobenzoate + 2 Amino 4 hydroxy 6 hydroxymethyl 7 8 dihydropteridine → Dihydropteroate + H2O in the cytosol. Dihydropteroate synthase, encoded by ABUW_0900. MetaNetX MNXR142732.
- ATP + 2 Amino 4 hydroxy 6 hydroxymethyl 7 8 dihydropteridine → AMP + H+ + 2 Amino 4 hydroxy 6 hydroxymethyl 7 8 dihydropteridine diphosphate C7H8N5O8P2 in the cytosol. 2-amino-4-hydroxy-6-hydroxymethyldihydropteridine diphosphokinase, no gene assigned. MetaNetX MNXR138523.
- 4-Aminobenzoate + 2 Amino 4 hydroxy 6 hydroxymethyl 7 8 dihydropteridine diphosphate C7H8N5O8P2 → Dihydropteroate + Diphosphate in the cytosol. Dihydropteroate synthase (EC 2.5.1.15), encoded by ABUW_0900. MetaNetX MNXR143108.
- (S)-Dihydroorotate + Ubiquinone-8 → Orotate + Ubiquinol-8 in the cytosol. Dihydoorotic acid dehydrogenase (quinone8), encoded by ABUW_1444. Rhea 28687, 28688; MetaNetX MNXR97418.
- (S)-Dihydroorotate + O2 → Hydrogen peroxide + Orotate in the cytosol. Dihydoorotic acid dehydrogenase  irreversible (EC 1.3.99.11), encoded by ABUW_1444. Rhea 15441, 15442; MetaNetX MNXR97426.
- 3 H2O + 2 Nicotinamide adenine dinucleotide + 2,3-diketo-5-methylthio-1-phosphopentane → Formate + 4 H+ + 2 Nicotinamide adenine dinucleotide - reduced + Phosphate + 2-keto-4-methylthiobutyrate in the cytosol. 2,3-diketo-5-methylthio-1-phosphopentane degradation reaction, no gene assigned. MetaNetX MNXR138248.
- Nicotinamide adenine dinucleotide phosphate + D-Serine ⇌ 2-Aminomalonate semialdehyde + H+ + Nicotinamide adenine dinucleotide phosphate - reduced in the cytosol. D-serine dehydrogenase, encoded by ABUW_1038. Rhea 30107, 30108; MetaNetX MNXR97797.
- Nicotinamide adenine dinucleotide phosphate + L-Serine ⇌ 2-Aminomalonate semialdehyde + H+ + Nicotinamide adenine dinucleotide phosphate - reduced in the cytosol. L-serine dehydrogenase (EC 1.1.1.276), encoded by ABUW_1038 or ABUW_1853. Rhea 21596, 21597; KEGG R06126; MetaNetX MNXR101242.
- H+ + Nicotinamide adenine dinucleotide - reduced + Trans-Dec-2-enoyl-[acyl-carrier protein] → Decanoyl-ACP (n-C10:0ACP) + Nicotinamide adenine dinucleotide in the cytosol. Enoyl-[acyl-carrier-protein] reductase (NADH) (n-C10:0) (EC 2.3.1.-), encoded by ABUW_2474 or ABUW_3365. MetaNetX MNXR97845.
- H+ + Nicotinamide adenine dinucleotide phosphate - reduced + Trans-Dec-2-enoyl-[acyl-carrier protein] → Decanoyl-ACP (n-C10:0ACP) + Nicotinamide adenine dinucleotide phosphate in the cytosol. Enoyl-[acyl-carrier-protein] reductase (NADPH) (n-C10:0) (EC 2.3.1.86), encoded by ABUW_3365. MetaNetX MNXR97846.
- H+ + Nicotinamide adenine dinucleotide - reduced + Trans-Dodec-2-enoyl-[acyl-carrier protein] → Dodecanoyl-ACP (n-C12:0ACP) + Nicotinamide adenine dinucleotide in the cytosol. Enoyl-[acyl-carrier-protein] reductase (NADH) (n-C12:0) (EC 2.3.1.-), encoded by ABUW_2474 or ABUW_3365. MetaNetX MNXR97847.
- H+ + Nicotinamide adenine dinucleotide phosphate - reduced + Trans-Dodec-2-enoyl-[acyl-carrier protein] → Dodecanoyl-ACP (n-C12:0ACP) + Nicotinamide adenine dinucleotide phosphate in the cytosol. Enoyl-[acyl-carrier-protein] reductase (NADPH) (n-C12:0) (EC 2.3.1.86), encoded by ABUW_3365. MetaNetX MNXR97848.
- H+ + Nicotinamide adenine dinucleotide - reduced + Trans-Tetradec-2-enoyl-[acyl-carrier protein] → Myristoyl-ACP (n-C14:0ACP) + Nicotinamide adenine dinucleotide in the cytosol. Enoyl-[acyl-carrier-protein] reductase (NADH) (n-C14:0) (EC 2.3.1.-), encoded by ABUW_2474 or ABUW_3365. MetaNetX MNXR97851.
- H+ + Nicotinamide adenine dinucleotide phosphate - reduced + Trans-Tetradec-2-enoyl-[acyl-carrier protein] → Myristoyl-ACP (n-C14:0ACP) + Nicotinamide adenine dinucleotide phosphate in the cytosol. Enoyl-[acyl-carrier-protein] reductase (NADPH) (n-C14:0) (EC 2.3.1.86), encoded by ABUW_3365. MetaNetX MNXR97852.
- H+ + Nicotinamide adenine dinucleotide - reduced + Trans-Hexadec-2-enoyl-[acyl-carrier protein] → Nicotinamide adenine dinucleotide + Palmitoyl-ACP (n-C16:0ACP) in the cytosol. Enoyl-[acyl-carrier-protein] reductase (NADH) (n-C16:0) (EC 1.3.1.9), encoded by ABUW_2474 or ABUW_3365. MetaNetX MNXR97855.
- H+ + Nicotinamide adenine dinucleotide phosphate - reduced + Trans-Hexadec-2-enoyl-[acyl-carrier protein] → Nicotinamide adenine dinucleotide phosphate + Palmitoyl-ACP (n-C16:0ACP) in the cytosol. Enoyl-[acyl-carrier-protein] reductase (NADPH) (n-C16:0) (EC 1.3.1.10), encoded by ABUW_3365. MetaNetX MNXR97856.
- H+ + Nicotinamide adenine dinucleotide - reduced + Trans-octadec-2-enoyl-[acyl-carrier protein] → Nicotinamide adenine dinucleotide + Octadecanoyl-ACP (n-C18:0ACP) in the cytosol. Enoyl-[acyl-carrier-protein] reductase (NADH) (n-C18:0) (EC 1.3.1.9), encoded by ABUW_2474 or ABUW_3365. MetaNetX MNXR97859.
- H+ + Nicotinamide adenine dinucleotide phosphate - reduced + Trans-octadec-2-enoyl-[acyl-carrier protein] → Nicotinamide adenine dinucleotide phosphate + Octadecanoyl-ACP (n-C18:0ACP) in the cytosol. Enoyl-[acyl-carrier-protein] reductase (NADPH) (n-C18:0) (EC 1.3.1.10), encoded by ABUW_3365. MetaNetX MNXR97860.
- H+ + Nicotinamide adenine dinucleotide - reduced + Trans-Hex-2-enoyl-[acyl-carrier protein] → Hexanoyl-ACP (n-C6:0ACP) + Nicotinamide adenine dinucleotide in the cytosol. Enoyl-[acyl-carrier-protein] reductase (NADH) (n-C6:0) (EC 2.3.1.-), encoded by ABUW_2474 or ABUW_3365. MetaNetX MNXR97865.
- H+ + Hexanoyl-ACP (n-C6:0ACP) + Malonyl-[acyl-carrier protein] → 3-Oxooctanoyl-[acyl-carrier protein] + Acyl carrier protein + CO2 in the cytosol. 3-oxoacyl-[acyl-carrier-protein] synthase (n-C8:0) (EC 2.3.1.86), encoded by ABUW_2717 or ABUW_3065. MetaNetX MNXR94964.
- H+ + Nicotinamide adenine dinucleotide phosphate - reduced + Trans-Hex-2-enoyl-[acyl-carrier protein] → Hexanoyl-ACP (n-C6:0ACP) + Nicotinamide adenine dinucleotide phosphate in the cytosol. Enoyl-[acyl-carrier-protein] reductase (NADPH) (n-C6:0) (EC 2.3.1.86), encoded by ABUW_3365. MetaNetX MNXR97866.
- H+ + Nicotinamide adenine dinucleotide - reduced + Trans-Oct-2-enoyl-[acyl-carrier protein] → Nicotinamide adenine dinucleotide + Octanoyl-ACP (n-C8:0ACP) in the cytosol. Enoyl-[acyl-carrier-protein] reductase (NADH) (n-C8:0) (EC 2.3.1.-), encoded by ABUW_2474 or ABUW_3365. MetaNetX MNXR97867.
- H+ + Nicotinamide adenine dinucleotide phosphate - reduced + Trans-Oct-2-enoyl-[acyl-carrier protein] → Nicotinamide adenine dinucleotide phosphate + Octanoyl-ACP (n-C8:0ACP) in the cytosol. Enoyl-[acyl-carrier-protein] reductase (NADPH) (n-C8:0) (EC 2.3.1.86), encoded by ABUW_3365. MetaNetX MNXR97868.
- S 3 Hydroxybutyryl CoA ⇌ Crotonoyl-CoA + H2O in the cytosol. 3 hydroxyacyl CoA dehydratase  3 hydroxybutanoyl CoA, encoded by ABUW_3307.
- H2O + Tetradecenoyl-CoA (n-C14:1CoA) → Coenzyme A + H+ + Tetradecenoate (n-C14:1) in the cytosol. Fatty-acid-CoA thioesterase (tetradecenoate), encoded by ABUW_0396. MetaNetX MNXR99130.
- 2-Acyl-sn-glycero-3-phosphoethanolamine (n-C14:1) + ATP + Tetradecenoate (n-C14:1) → AMP + Phosphatidylethanolamine (ditetradec-7-enoyl, n-C14:1) + Diphosphate in the cytosol. 2-acyl-glycerophospho-ethanolamine acyltransferase (n-C14:1), encoded by ABUW_1589. MetaNetX MNXR94759.
- 2-Acyl-sn-glycero-3-phosphoglycerol (n-C14:1) + ATP + Tetradecenoate (n-C14:1) → AMP + Phosphatidylglycerol (ditetradec-7-enoyl, n-C14:1) + Diphosphate in the cytosol. 2-acyl-glycerophospho-glycerol acyltransferase (n-C14:1), encoded by ABUW_1589. MetaNetX MNXR94773.
- Flavin adenine dinucleotide oxidized + H+ + Nicotinamide adenine dinucleotide - reduced → Flavin adenine dinucleotide reduced + Nicotinamide adenine dinucleotide in the cytosol. FAD reductase (EC 1.5.1.45, 1.5.1.36, 1.5.1.37), encoded by ABUW_1627 or ABUW_3843. Rhea 30147, 30148; KEGG R09748; MetaNetX MNXR99215.
- H2O + Feruloyl-CoA → Acetyl-CoA + Vanillin in the cytosol. Enoyl coa hydratasealdolase (EC 4.1.2.41), encoded by ABUW_2778. MetaNetX MNXR99474.
- Reduced FMN + Isethionic acid + O2 → FMN + Glycolaldehyde + H+ + H2O + Sulfite in the cytosol. FMNH2-dependent monooxygenase (EC 1.14.14.5), encoded by ABUW_3855. Rhea 29715, 29716; MetaNetX MNXR99485.
- FMN + H+ + Nicotinamide adenine dinucleotide phosphate - reduced → Nicotinamide adenine dinucleotide phosphate + Flavin mononucleotide reduced in the cytosol. FMN reductase  NADPH dependent, no gene assigned. MetaNetX MNXR99608.
- O2 + Ethanesulfonate + Flavin mononucleotide reduced → Acetaldehyde + FMN + H+ + H2O + Sulfite in the cytosol. FMN dependent monooxygenase  ethanesulfonate, encoded by ABUW_0178. MetaNetX MNXR99486.
- Methanesulfonate + O2 + Flavin mononucleotide reduced → Formaldehyde + FMN + H+ + H2O + Sulfite in the cytosol. FmnRD dependent monooxygenase  methanesulfonate, encoded by ABUW_0178. MetaNetX MNXR99497.
- O2 + Butanesulfonate + Flavin mononucleotide reduced → Butanal + FMN + H+ + H2O + Sulfite in the cytosol. FMN dependent monooxygenase  butanesulfonate, encoded by ABUW_0178. MetaNetX MNXR99488.
- Butanal + H2O + Nicotinamide adenine dinucleotide → Butyrate (n-C4:0) + 2 H+ + Nicotinamide adenine dinucleotide - reduced in the cytosol. Aldehyde dehydrogenase (butanal, NAD), encoded by ABUW_2496. MetaNetX MNXR95755.
- O2 + Flavin mononucleotide reduced + Hexanesulfonate → FMN + H+ + H2O + Sulfite + Hexanal in the cytosol. FMN dependent monooxygenase  hexanesulfonate, encoded by ABUW_0178. MetaNetX MNXR99490.
- H2O + Nicotinamide adenine dinucleotide + Hexanal → 2 H+ + Hexanoate (n-C6:0) + Nicotinamide adenine dinucleotide - reduced in the cytosol. Aldehyde dehydrogenase  hexanal  NAD (EC 1.2.1.3, 1.2.1.36, 1.2.1.48, 1.2.1.5), encoded by ABUW_2496. MetaNetX MNXR95758.
- O2 + Taurine + Flavin mononucleotide reduced → FMN + H+ + H2O + Sulfite + Aminoacetaldehyde in the cytosol. FMN dependent monooxygenase  taurine, encoded by ABUW_0178. MetaNetX MNXR99492.
- H2O + Nicotinamide adenine dinucleotide + Aminoacetaldehyde → Glycine + H+ + Nicotinamide adenine dinucleotide - reduced in the cytosol. Aldehyde dehydrogenase  aminoacetaldehyde  NAD, encoded by ABUW_2496. MetaNetX MNXR95752.
- O2 + Flavin mononucleotide reduced + Sulfoacetate → FMN + Glyoxylate + H+ + H2O + Sulfite in the cytosol. FMN dependent monooxygenase  sulfoacetate, encoded by ABUW_0178. MetaNetX MNXR99494.
- Glyoxylate + H2O + Nicotinamide adenine dinucleotide → 2 H+ + Nicotinamide adenine dinucleotide - reduced + Oxalate in the cytosol. Glyoxylate oxidase, encoded by ABUW_1621 or ABUW_2496. MetaNetX MNXR100304.
- O2 + Flavin mononucleotide reduced + Isethionate → FMN + Glycolaldehyde + H+ + H2O + Sulfite in the cytosol. FMN dependent monooxygenase  isethionate, encoded by ABUW_0178. MetaNetX MNXR99496.
- Ethanesulfonate + Reduced FMN + O2 → Acetaldehyde + FMN + H+ + H2O + Sulfite in the cytosol. FMNH2-dependent monooxygenase (ethanesulfonate), encoded by ABUW_3855. Rhea 29727, 29728; MetaNetX MNXR99489.
- Butanesulfonate + Reduced FMN + O2 → Butanal + FMN + H+ + H2O + Sulfite in the cytosol. FMNH2-dependent monooxygenase (butanesulfonate) (EC 1.14.14.5), encoded by ABUW_3855. MetaNetX MNXR99491.
- Reduced FMN + O2 + Sulfoacetate → FMN + Glyoxylate + H+ + H2O + Sulfite in the cytosol. FMNH2-dependent monooxygenase (sulfoacetate), encoded by ABUW_3855. Rhea 29311, 29312; MetaNetX MNXR99495.
- Reduced FMN + O2 + Taurine → Aminoacetaldehyde + FMN + H+ + H2O + Sulfite in the cytosol. FMNH2 dependent monooxygenase, encoded by ABUW_3855. MetaNetX MNXR99498.
- Aminoacetaldehyde + H2O + Nicotinamide adenine dinucleotide → Glycine + 2 H+ + Nicotinamide adenine dinucleotide - reduced in the cytosol. Aminoacetaldehyde oxidation, encoded by ABUW_1621. MetaNetX MNXR95752.
- Flavin adenine dinucleotide reduced + 2 Fe3+ → Flavin adenine dinucleotide oxidized + 2 Fe2+ + 2 H+ in the cytosol. Fe(III) reduction, encoded by ABUW_3843. Rhea 30155, 30156; MetaNetX MNXR99524.
- H+ + Nicotinamide adenine dinucleotide phosphate + 2 Reduced ferredoxin ⇌ Nicotinamide adenine dinucleotide phosphate - reduced + 2 Oxidized ferredoxin in the cytosol. Ferredoxin---NADP+ reductase (EC 1.18.1.2), no gene assigned. KEGG R01195; MetaNetX MNXR99609.
- ATP + D-Fructose 1-phosphate → ADP + D-Fructose 1,6-bisphosphate + H+ in the cytosol. Fructose-1-phosphate kinase (EC 2.7.1.56), encoded by ABUW_1771. Rhea 14213, 14214; MetaNetX MNXR99652.
- D-Fructose 1,6-bisphosphate + H2O → D-Fructose 6-phosphate + Phosphate in the cytosol. Fructose-bisphosphatase (EC 3.1.3.11), encoded by ABUW_0990. Rhea 11064, 11065; MetaNetX MNXR99465.
- ATP + GDP → AMP + H+ + Guanosine 3',5'-bis(diphosphate) in the cytosol. GDP diphosphokinase (EC 2.7.6.5), encoded by ABUW_0309 or ABUW_1957. Rhea 28098, 28099; MetaNetX MNXR100088.
- Guanosine 3'-diphosphate 5'-triphosphate + H2O → GTP + Diphosphate in the cytosol. Guanosine 3'-diphosphate 5'-triphosphate 3'-diphosphatase (EC 3.1.7.2), encoded by ABUW_0309 or ABUW_3300. Rhea 33055, 33056; MetaNetX MNXR100094.
- ATP + D-Glycero-D-manno-heptose 7-phosphate → ADP + D-Glycero-D-manno-heptose 1,7-bisphosphate + H+ in the cytosol. D-glycero-D-manno-heptose 7-phosphate kinase, no gene assigned. MetaNetX MNXR143147.
- D-Glycero-D-manno-heptose 1,7-bisphosphate + H2O → D-Glycero-D-manno-heptose 1-phosphate + Phosphate in the cytosol. D-glycero-D-manno-heptose 1,7-bisphosphate phosphatase, encoded by ABUW_3475. MetaNetX MNXR100380.
- Oxidized glutathione + 2 H2O ⇌ 2 Reduced glutathione + Hydrogen peroxide in the extracellular space. Glutathione peroxidase, encoded by ABUW_2355.
- GTP + H2O → 2-Amino-4-hydroxy-6-(erythro-1,2,3-trihydroxypropyl)dihydropteridine triphosphate + Formate + H+ in the cytosol. GTP cyclohydrolase I (EC 3.5.4.16), encoded by ABUW_1195. Rhea 17473, 17474; KEGG R00424; MetaNetX MNXR100453.
- GTP + 3 H2O → Formate + 2 H+ + Diphosphate + 2 5 Diamino 6 hydroxy 4 5 phosphoribosylamino pyrimidine in the cytosol. GTP cyclohydrolase II, encoded by ABUW_0095 or ABUW_0378. MetaNetX MNXR100454.
- H+ + H2O + 2 5 Diamino 6 hydroxy 4 5 phosphoribosylamino pyrimidine → 5-Amino-6-(5'-phosphoribosylamino)uracil + Ammonium in the cytosol. Diaminohydroxyphosphoribosylaminopyrimidine deaminase, encoded by ABUW_3652. MetaNetX MNXR97430.
- GTP + H+ + H2O → Ammonium + XTP in the cytosol. GTP amine hydrolysis (spontaneous), spontaneous (no gene). MetaNetX MNXR100459.
- CO2 + H2O ⇌ Carbonic acid in the cytosol. Carboxylic acid dissociation, encoded by ABUW_0259. MetaNetX MNXR138493.
- H2O + L-Histidinol + 2 Nicotinamide adenine dinucleotide → 3 H+ + L-Histidine + 2 Nicotinamide adenine dinucleotide - reduced in the cytosol. Histidinol dehydrogenase (EC 1.1.1.23), encoded by ABUW_3248. Rhea 20641, 20642; KEGG R01158; MetaNetX MNXR100587.
- H+ + Nicotinamide adenine dinucleotide - reduced + O2 + 4-Hydroxyphenylacetate → H2O + Nicotinamide adenine dinucleotide + 3-4-Dihydroxyphenylacetate in the cytosol. 4 hydroxyphenylacetate 3 monooxygenase nadh (EC 1.14.14.9), encoded by ABUW_1627. MetaNetX MNXR95019.
- H2O + L-Isoleucine + Nicotinamide adenine dinucleotide ⇌ H+ + Nicotinamide adenine dinucleotide - reduced + Ammonium + R 2 Oxo 3 methylpentanoate in the cytosol. Isoleucine dehydrogenase (EC 1.4.1.20, 1.4.1.9), no gene assigned. MetaNetX MNXR100816.
- (R)-2,3-Dihydroxy-3-methylbutanoate + Nicotinamide adenine dinucleotide phosphate ⇌ (S)-2-Acetolactate + H+ + Nicotinamide adenine dinucleotide phosphate - reduced in the cytosol. Ketol-acid reductoisomerase (2,3-dihydroxy-3-methylbutanoate) (EC 1.1.1.86, 1.1.1.383), encoded by ABUW_3355. Rhea 22068, 22069; KEGG R04439; MetaNetX MNXR97523.
- (S)-2-Aceto-2-hydroxybutanoate + H+ + Nicotinamide adenine dinucleotide phosphate - reduced ⇌ (R)-2,3-Dihydroxy-3-methylpentanoate + Nicotinamide adenine dinucleotide phosphate in the cytosol. Ketol-acid reductoisomerase (2-Acetolactate) (EC 1.1.1.86), encoded by ABUW_3355. Rhea 13493, 13494; MetaNetX MNXR100902.
- (R)-2,3-Dihydroxy-3-methylpentanoate → H2O + R 2 Oxo 3 methylpentanoate in the cytosol. Dihydroxy acid dehydratase  2 3 dihydroxy 3 methylpentanoate, encoded by ABUW_1934. MetaNetX MNXR97360.
- 3-Oxohexanoyl-CoA + Coenzyme A → Acetyl-CoA + Butanoyl-CoA in the cytosol. 3-ketoacyl-CoA thiolase (EC 2.3.1.9), encoded by ABUW_1674 or ABUW_0647 or ABUW_3573.
- 3-Oxodecanoyl-CoA + Coenzyme A → Acetyl-CoA + Octanoyl-CoA (n-C8:0CoA) in the cytosol. 3-ketoacyl-CoA thiolase (EC 2.3.1.9), encoded by ABUW_1674 or ABUW_3573.
- H2O + Octanoyl-CoA (n-C8:0CoA) → Coenzyme A + H+ + Octanoate (n-C8:0) in the cytosol. Fatty-acid-CoA thioesterase (octanoate), encoded by ABUW_0396. Rhea 30143, 30144; MetaNetX MNXR99140.
- ATP + Coenzyme A + Octanoate (n-C8:0) → AMP + Octanoyl-CoA (n-C8:0CoA) + Diphosphate in the cytosol. Fatty-acid--CoA ligase (octanoate) (EC 6.2.1.3), encoded by ABUW_3773. Rhea 33631, 33632; MetaNetX MNXR99205.
- 3-Oxododecanoyl-CoA + Coenzyme A → Acetyl-CoA + Decanoyl-CoA (n-C10:0CoA) in the cytosol. 3-ketoacyl-CoA thiolase (EC 2.3.1.9), encoded by ABUW_1674 or ABUW_3573.
- 3-Oxotetradecanoyl-CoA + Coenzyme A → Acetyl-CoA + Dodecanoyl-CoA (n-C12:0CoA) in the cytosol. 3-ketoacyl-CoA thiolase (EC 2.3.1.9), encoded by ABUW_1674 or ABUW_3573.
- Dodecanoyl-CoA (n-C12:0CoA) + H2O → Coenzyme A + Dodecanoate (n-C12:0) + H+ in the cytosol. Fatty-acid-CoA thioesterase (dodecanoate) (EC 3.1.2.2), encoded by ABUW_0396. MetaNetX MNXR99128.
- 2-Acyl-sn-glycero-3-phosphoethanolamine (n-C12:0) + ATP + Dodecanoate (n-C12:0) → AMP + Phosphatidylethanolamine (didodecanoyl, n-C12:0) + Diphosphate in the cytosol. 2-acyl-glycerophospho-ethanolamine acyltransferase (n-C12:0), encoded by ABUW_1589. MetaNetX MNXR94757.
- 2-Acyl-sn-glycero-3-phosphoglycerol (n-C12:0) + ATP + Dodecanoate (n-C12:0) → AMP + Phosphatidylglycerol (didodecanoyl, n-C12:0) + Diphosphate in the cytosol. 2-acyl-glycerophospho-glycerol acyltransferase (n-C12:0), encoded by ABUW_1589. MetaNetX MNXR94771.
- 3-Oxohexadecanoyl-CoA + Coenzyme A → Acetyl-CoA + Tetradecanoyl-CoA (n-C14:0CoA) in the cytosol. 3-ketoacyl-CoA thiolase (EC 2.3.1.9), encoded by ABUW_1674 or ABUW_3573.
- H2O + 3-Deoxy-D-manno-octulosonate 8-phosphate → 3-Deoxy-D-manno-2-octulosonate + Phosphate in the cytosol. 3-deoxy-manno-octulosonate-8-phosphatase (EC 3.1.3.45), encoded by ABUW_2648. Rhea 11500, 11501; MetaNetX MNXR141191.
- CTP + 3-Deoxy-D-manno-2-octulosonate → CMP-3-deoxy-D-manno-octulosonate + Diphosphate in the cytosol. 3-deoxy-manno-octulosonate cytidylyltransferase (EC 2.7.7.38), encoded by ABUW_2257. Rhea 23448, 23449; MetaNetX MNXR100932.
- Undecaprenyl phosphate-4-amino-4-deoxy-L-arabinose + Heptosyl-glucosyl-heptosyl-heptosyl-kdo2-lipidA → Undecaprenyl phosphate + 4-Amino-4-deoxy-L-arabinose modified core oligosaccharide lipid A (G. metallireducens, variant 1) in the periplasm. 4-amino-4-deoxy-L-arabinotransferase (LPS lipid A modification, periplasmic face of membrane)), encoded by ABUW_0961. MetaNetX MNXR100952.
- Reduced glutathione + D-Lactaldehyde + Nicotinamide adenine dinucleotide ⇌ H+ + (R)-S-Lactoylglutathione + Nicotinamide adenine dinucleotide - reduced in the cytosol. D-Lactaldehyde NAD+ oxidoreductase (glutathione-formylating), encoded by ABUW_2057. KEGG R03082; MetaNetX MNXR101009.
- L-alanine-L-glutamate + H2O → L-Alanine + L-Glutamate in the cytosol. L-alanyl-gamma-L-glutamate peptidase (EC 3.4.13.18), encoded by ABUW_1368. Rhea 29335, 29336; MetaNetX MNXR101011.
- D-Lactate + Ubiquinone-8 → Pyruvate + Ubiquinol-8 in the cytosol. D-lactate dehydrogenase, encoded by ABUW_3811.
- L-Lactate + Ubiquinone-8 → Pyruvate + Ubiquinol-8 in the cytosol. L-Lactate dehydrogenase (ubiquinone) (EC 1.1.2.3), encoded by ABUW_3812. MetaNetX MNXR101273.
- 2-Acyl-sn-glycero-3-phosphoethanolamine (n-C16:0) + H2O → Sn-Glycero-3-phosphoethanolamine + H+ + Hexadecanoate (n-C16:0) in the cytosol. Lysophospholipase L2 (2-acylglycerophosphoethanolamine, n-C16:0) (EC 3.1.1.5), encoded by ABUW_1977. MetaNetX MNXR101186.